MNXR156484: Lipopolysaccharide with a very long O-antigenconsisting of 15 repeat unitsgroup O:21 export

Reaction: Extracellular lipopolysaccharide group O:21 with a very long O antigen polysaccharide (MNXM1092098) [side 1] = Extracellular lipopolysaccharide group O:21 with a very long O antigen polysaccharide (MNXM1092098) [side 2]
Mass and charge balanced. Transport between compartments.
Compounds:
- Extracellular lipopolysaccharide group O:21 with a very long O antigen polysaccharide (MNXM1092098; biggM:LPS21_VL)

The same reaction in each source database:
- BiGG EX_LPS21_VL_e (Lipopolysaccharide with a very long O-antigenconsisting of 15 repeat unitsgroup O:21 export): Extracellular lipopolysaccharide group O:21 with a very long O antigen polysaccharide [model boundary] = Extracellular lipopolysaccharide group O:21 with a very long O antigen polysaccharide [extracellular]
- BiGG LPS21TVL (Lipopolysaccharide with very long O-antigen consisting of 100 repeat units group O:21 lpt translocase via ATP binding cassette): Extracellular lipopolysaccharide group O:21 with a very long O antigen polysaccharide [extracellular] = Extracellular lipopolysaccharide group O:21 with a very long O antigen polysaccharide [periplasm]
